MUC1: innate immunity interactions
Curated in InnateDB. Organism: Homo sapiens.

- CTNNB1 interacts with MUC1 (physical association). affinity chromatography technology, PMID 11152665; affinity chromatography technology, PMID 9819408; affinity chromatography technology, PMID 9139698; affinity chromatography technology, PMID 12618757; affinity chromatography technology, PMID 11483589; affinity chromatography technology, PMID 11877440; anti bait coimmunoprecipitation, epithelial cell, bronchial epithelial cell line, PMID 16546130
- GSK3B interacts with MUC1 (phosphorylation; GSK3B as enzyme). protein kinase assay, PMID 9819408
- GSK3B physically interacts with MUC1 (physical interaction). coimmunoprecipitation, epithelial cell, breast cancer cell line, PMID 11152665; pull down, PMID 11152665; pull down, PMID 9819408
- IKBKG physically interacts with MUC1 (physical interaction). gst pull down, PMID 18037881
- LCK physically interacts with MUC1 (physical interaction). coimmunoprecipitation, T cell, T-lymphocyte cell line, PMID 14766232
- LGALS3 interacts with MUC1 (physical association). pull down, epithelial cell, corneal epithelium, PMID 19556244; anti bait coimmunoprecipitation, epithelial cell, colorectal adenocarcinoma cell line, PMID 17090543
- MUC1 interacts with EGFR (physical association). coimmunoprecipitation, epithelial cell, breast cancer cell line, PMID 17889671; affinity chromatography technology, PMID 16983337; affinity chromatography technology, PMID 11278868; affinity chromatography technology, PMID 11483589; cross-linking study, PMID 11483589; coimmunoprecipitation, PMID 11483589; ubiquitin reconstruction, PMID 24658140; luminescence based mammalian interactome mapping, PMID 24658140; affinity chromatography technology, PMID 21258405
- MUC1 interacts with Mag (physical association). anti tag coimmunoprecipitation, epithelial cell, pancreatic cancer cell line, PMID 17974963
- MUC1 interacts with Siglec1 (physical association). pull down, epithelial cell, breast adenocarcinoma cell line, PMID 10610356
- MUC1 physically interacts with CTNNB1 (physical interaction). coimmunoprecipitation, epithelial cell, bronchial epithelial cell line, PMID 17524503; coimmunoprecipitation, T cell, T-lymphocyte cell line, PMID 14766232; pull down, PMID 11152665; pull down, PMID 9139698; pull down, PMID 12750561; pull down, PMID 9819408; pull down, PMID 11483589; affinity chromatography technology, PMID 11483589
- MUC1 physically interacts with LYN (physical interaction). anti bait coimmunoprecipitation, PMID 12750561; pull down, PMID 12750561
- Phosphorylation of MUC1 by ZAP70 (phosphorylation; ZAP70 as enzyme, MUC1 as enzyme target). in-gel kinase assay, PMID 14766232; coimmunoprecipitation, kidney cell line, PMID 14766232
- Phosphorylation of MUC1 by LCK (phosphorylation; LCK as enzyme, MUC1 as enzyme target). in-gel kinase assay, PMID 14766232; coimmunoprecipitation, PMID 14766232
- ZAP70 physically interacts with MUC1 (physical interaction). coimmunoprecipitation, T cell, T-lymphocyte cell line, PMID 14766232